Pathway figure: VDR Signaling via the Enzyme NAT2 Inhibits Colorectal Cancer Progression
Paper: VDR Signaling via the Enzyme NAT2 Inhibits Colorectal Cancer Progression. Chaojun Zhu, et al. Front Pharmacol. 2021;12:727704. PMC8635240, F8
Text mining of the figure suggests these Homo sapiens genes: VDR, NAT2, JAK1, STAT3

Caption: Schematic illustration of VDR signaling via NAT2 in CRC cells. Vitamin D induces NAT2 expression via transcriptional regulation of VDR, and NAT2 acts as a tumor suppressor factor via the JAK1/STAT3 signaling pathway. VDRE: vitamin D response elements.
